RECON1: Others
Organism: Homo sapiens
2 reactions.

1. Inorganic triphosphatase, EC 3.6.1.25
   H2O + Inorganic triphosphate => H+ + Phosphate + Diphosphate  (cytosol)

2. Inorganic triphosphatase, mitochondrial, EC 3.6.1.25
   H2O + Inorganic triphosphate => H+ + Phosphate + Diphosphate  (mitochondria)